sodium tungstate(VI)
Rattus norvegicus, Comparative Toxicogenomics Database, MeSH C025399

Sodium tungstate(VI) results in increased expression of mRNA:
- Egr1, Fn3k, Nmt2 (PMID 24619124)

Sodium tungstate(VI) results in decreased expression of mRNA:
- Fbxw5 (PMID 24619124)

Interactions in context:
- sodium tungstate(VI) inhibits the reaction [Streptozocin results in increased activity of GPT protein] (PMID 11357483)
- sodium tungstate(VI) inhibits the reaction [Carbon Tetrachloride results in increased activity of XDH protein] (PMID 17727797)

Effects on cell and tissue processes:
- sodium tungstate(VI) results in decreased ATP biosynthetic process, in Kidney, Mitochondria (PMID 30597718)
- sodium tungstate(VI) results in decreased ATP biosynthetic process, in Liver, Mitochondria (PMID 30597718)
- sodium tungstate(VI) inhibits the reaction [Streptozocin results in decreased glucokinase activity], in Liver (PMID 11357483)
- sodium tungstate(VI) results in decreased glutathione biosynthetic process, in Kidney, Mitochondria (PMID 30597718)
- sodium tungstate(VI) results in decreased glutathione biosynthetic process, in Liver, Mitochondria (PMID 30597718)
- sodium tungstate(VI) inhibits the reaction [Streptozocin results in decreased glycogen biosynthetic process], in Liver (PMID 11357483)
- sodium tungstate(VI) inhibits the reaction [Streptozocin results in decreased glycogen phosphorylase activity], in Liver (PMID 11357483)
- sodium tungstate(VI) inhibits the reaction [Streptozocin results in decreased glycogen (starch) synthase activity], in Liver (PMID 11357483)
- sodium tungstate(VI) results in increased glycogen (starch) synthase activity, in Liver (PMID 11357483)
- sodium tungstate(VI) results in increased lipid catabolic process, in Kidney, Mitochondria (PMID 30597718)
- sodium tungstate(VI) results in increased lipid catabolic process, in Liver, Mitochondria (PMID 30597718)
- [sodium tungstate(VI) results in increased lipid catabolic process] which results in increased abundance of Malondialdehyde, in Kidney, Mitochondria (PMID 30597718)
- [sodium tungstate(VI) results in increased lipid catabolic process] which results in increased abundance of Malondialdehyde, in Liver, Mitochondria (PMID 30597718)
- sodium tungstate(VI) inhibits the reaction [Streptozocin results in decreased pyruvate kinase activity], in Liver (PMID 11357483)
- sodium tungstate(VI) results in increased reactive oxygen species biosynthetic process, in Kidney, Mitochondria (PMID 30597718)
- sodium tungstate(VI) affects regulation of mitochondrial membrane potential, in Kidney, Mitochondria (PMID 30597718)
- sodium tungstate(VI) affects regulation of mitochondrial membrane potential, in Liver, Mitochondria (PMID 30597718)
